Pathway figure: Beta-adrenergic signaling modulates multiple cellular processes in tumor progression and metastasis
Paper: Signaling pathways in the development of infantile hemangioma. Yi Ji, et al. J Hematol Oncol. 2014;7:13-13. PMC3913963, F5
Text mining of the figure suggests these Homo sapiens genes: RAP1A, STAT3, MTOR, BAD

Caption: β-adrenergic signaling modulates multiple cellular processes in tumor progression and metastasis. The ligation of β-ARs by epinephrine or norepinephrine triggers a G-protein coupled signaling cascade that stimulates cAMP synthesis. cAMP activates the PKA protein, which can mediate multiple signal pathways via the phosphorylation of various downstream signal proteins. In another major pathway, the cAMP activation of EPAC leads to the Rap1A-mediated activation of Raf/MAPK signaling pathways and downstream effects on diverse cellular processes.
